Candidate Homo sapiens genes, from OCR of the figure and alias matching: CD44, HAS2, IL1B

Caption: Schematic representation of the line of events by which HA modulates the leukocyte-EC interaction. Proinflammatory cytokines, through their receptors, activate NF-κB pathway that has a pivotal role in the inflammatory response by activating several genes including HAS2 (this work), CD44, and other adhesive molecules (ICAM-1, E-selectin, VCAM-1, and MHC class I genes) (). High molecular weight HA synthesized by HAS2 interacts with CD44 present both on ECs and leukocytes in the “sandwich model” proposed by Ruffell and Johnson (), which drives immune cells to adhere to ECs that eventually contribute to inflammation.
Paper: Proinflammatory Cytokines Induce Hyaluronan Synthesis and Monocyte Adhesion in Human Endothelial Cells through Hyaluronan Synthase 2 (HAS2) and the Nuclear Factor-κB (NF-κB) Pathway. Davide Vigetti, et al. J Biol Chem. 2010 Aug 6;285(32):24639-24645. PMC2915700, F6
Pathway figure: Schematic representation of the line of events by which HA modulates the leukocyte-EC interaction
